MNXR174534: Mg2+-ATPase

Reaction: 1,2-di-(9Z-octadecenoyl)-sn-glycero-3-phosphocholine (MNXM1364449) [side 1] + H(+) (MNXM1) [side 2] + ADP (MNXM40333) [side 2] + phosphate (MNXM9) [side 2] = 1,2-di-(9Z-octadecenoyl)-sn-glycero-3-phosphocholine (MNXM1364449) [side 2] + ATP (MNXM3) [side 2] + H2O (WATER) [side 2]
Mass and charge balanced. Transport between compartments.
Compounds:
- 1,2-di-(9Z-octadecenoyl)-sn-glycero-3-phosphocholine (MNXM1364449; chebi:74669), C44H84NO8P, charge 0, SMILES CCCCCCCC/C=C\CCCCCCCC(=O)OC[C@H](COP(=O)([O-])OCC[N+](C)(C)C)OC(=O)CCCCCCC/C=C\CCCCCCCC
- H(+) (MNXM1; mnx:PROTON), H, charge 1, SMILES [H+]
- ADP (MNXM40333; chebi:456216), C10H12N5O10P2, charge -3, SMILES NC1=NC=NC2=C1N=CN2[C@@H]1O[C@H](COP(=O)([O-])OP(=O)([O-])[O-])[C@@H](O)[C@H]1O
- phosphate (MNXM9; chebi:43474), HO4P, charge -2, SMILES [H]OP(=O)([O-])[O-]
- ATP (MNXM3; chebi:30616), C10H12N5O13P3, charge -4, SMILES NC1=NC=NC2=C1N=CN2[C@@H]1O[C@H](COP(=O)([O-])OP(=O)([O-])OP(=O)([O-])[O-])[C@@H](O)[C@H]1O
- H2O (WATER; mnx:WATER), H2O, charge 0, SMILES [H]O[H]
EC numbers: 3.6.3.1 (Transferred entry: 7.6.2.1)

The same reaction in each source database:
- ModelSEED rxn18207 (Mg2+-ATPase; 3.6.3.1-RXN.ce.metaexp.CPD-2181_CPD-2181; ATP phosphohydrolase (phospholipid-flipping); aminophospholipid-transporting ATPase; flippase; phospholipid-translocating ATPase): H2O [inside] + ATP [inside] + 1,2-(9Z-octadecenoyl)-sn-glycero-3-phosphocholine [inside] = ADP [inside] + Phosphate [inside] + H+ [inside] + 1,2-(9Z-octadecenoyl)-sn-glycero-3-phosphocholine [outside]
